6'''-Deamino-6'''-hydroxyneomycin C (cpd17709) in ModelSEED biochemistry

formula C23H49N5O14, charge 4; SMILES N[C@H]1[C@@H](O[C@H]2[C@@H](O)[C@H](O[C@@H]3[C@@H](O)[C@H]([NH3+])C[C@H]([NH3+])[C@H]3O[C@H]3O[C@H](C[NH3+])[C@@H](O)[C@H](O)[C@H]3[NH3+])O[C@@H]2CO)O[C@H](CO)[C@@H](O)[C@@H]1O; InChIKey LJQMKWFPBUGQOO-VZXHOKRSSA-R

Synonyms: (1R,2R,3S,4R,6S)-4,6-diazaniumyl-2-{[3-O-(2-azaniumyl-2-deoxy-alpha-D-glucopyranosyl)-beta-D-ribofuranosyl]oxy}-3-hydroxycyclohexyl 2,6-diazaniumyl-2,6-dideoxy-alpha-D-glucopyranoside; 6'''-Hydroxyneomycin C; 6'''-deamino-6'''-hydroxyneomycin C(5+); 6'''-hydroxyneomycin C

KEGG C17588; MetaCyc CPD-14166; ChEBI 65031

Formed in:
- H2O + 2'''-N-Acetyl-6'''-deamino-6'''-hydroxyneomycin C => Acetate + H+ + 6'''-Deamino-6'''-hydroxyneomycin C (rxn15855, EC 3.5.1.-, 3.5.1.113)
- H2O [inside] + ATP [inside] + 6'''-Deamino-6'''-hydroxyneomycin C [inside] => ADP [inside] + Phosphate [inside] + H+ [inside] + 6'''-Deamino-6'''-hydroxyneomycin C [outside] (rxn18806, EC 3.6.3.44)
Consumed in:
- O2 + H+ + 6'''-Deamino-6'''-hydroxyneomycin C => H2O2 + 6'''-Deamino-6'''-dehydro-6'''-oxoneomycin C (rxn15856, EC 1.1.3.-, 1.1.3.44)